A drug

[Properties]
* Formula: C8H11NO2. HCl
* Exact mass: 189.0557
* Mol weight: 189.64

[Efficacy]
* Cardiotonic, Dopamine receptor agonist

[Diseases]
* Myocardial infarction

[Pathways of the targets]
* Calcium signaling pathway (hsa04020)
* Neuroactive ligand-receptor interaction (hsa04080)
* Dopaminergic synapse (hsa04728)

[Metabolism]
* Enzyme: MAOB, COMT
* Transporter: SLC22A2

[Class]
* Cardiovascular agent
* DG01703  Cardiotonic
* DG01699  Catecholamine cardiotonic
* Neuropsychiatric agent
* DG01472  Dopamine agonist
* Metabolizing enzyme substrate
* DG01592  COMT substrate
* DG02917  MAO substrate
* DG03179  MAOB substrate
* Transporter substrate
* DG02854  SLC22A2 substrate

Name of this drug: Dopamine hydrochloride (JP19/USP)
KEGG drug D00633
Also called: Actopamin (TN); Intropin (TN)

[Products]
* DOPAMINE HCI (HF Acquisition Co LLC), DOPAMINE HCI (HF Acquisition Co. LLC), DOPAMINE HCI IN 5% DEXTROSE (HF Acquisition Co LLC), DOPAMINE HYDROCHLORIDE (HF Acquisition Co LLC), DOPAMINE HYDROCHLORIDE (Henry Schein), DOPAMINE HYDROCHLORIDE (Henry Schein), DOPAMINE HYDROCHLORIDE (Hospira), DOPAMINE HYDROCHLORIDE (Medical Purchasing Solutions), DOPAMINE HYDROCHLORIDE (ProPharma Distribution), DOPAMINE HYDROCHLORIDE AND DEXTROSE (Baxter Healthcare Corporation), DOPAMINE HYDROCHLORIDE AND DEXTROSE (ProPharma Distribution), DOPAMINE HYDROCHLORIDE IN DEXTROSE (HF Acquisition Co LLC), DOPAMINE HYDROCHLORIDE IN DEXTROSE (Hospira)

[Classification]
* Anatomical Therapeutic Chemical (ATC) classification > C CARDIOVASCULAR SYSTEM > C01 CARDIAC THERAPY > C01C CARDIAC STIMULANTS EXCL. CARDIAC GLYCOSIDES > C01CA Adrenergic and dopaminergic agents > C01CA04 Dopamine
* Therapeutic category of drugs in Japan > 2  Agents affecting individual organs > 21  Cardiovascular agents > 211  Cardiotonics > 2119  Others
* Drug groups > Cardiovascular agent > DG01703  Cardiotonic > DG01699  Catecholamine cardiotonic > DG00213  Dopamine
* Drug groups > Neuropsychiatric agent > DG01472  Dopamine agonist > DG00213  Dopamine
* Drug groups > Metabolizing enzyme substrate > DG01592  COMT substrate > DG00213  Dopamine
* Drug groups > Metabolizing enzyme substrate > DG02917  MAO substrate > DG03179  MAOB substrate > DG00213  Dopamine
* Drug groups > Transporter substrate > DG02854  SLC22A2 substrate > DG00213  Dopamine
* Target-based classification of drugs > G Protein-coupled receptors > Rhodopsin family > Dopamine > DRD
* Drugs listed in the Japanese Pharmacopoeia > Chemicals
* New drug approvals in Europe [br08329.html] > European public assessment reports (EPAR) authorised medicine
* Drug metabolizing enzymes and transporters [br08309.html] > Drug metabolizing enzymes
* Drug metabolizing enzymes and transporters [br08309.html] > Drug transporters

[Comment]
* Catecholamine derivative
* Therapeutic category: 2119
* ATC code: C01CA04
* Chemical structure group: DG00213
* Product (DG00213): D00633<JP/US>

[Cross-references]
* CAS: 62-31-7
* PubChem: 7847699
* ChEBI: 4698
* LigandBox: D00633
* J-GLOBAL: J237.158H
